EC 3.4.23.18: Aspergillopepsin I (BRENDA) (part 2 of 2)

Landbo, A.K.; Pinelo, M.; Vikbjerg, A.F.; Let, M.B.; Meyer, A.S. Protease-assisted clarification of black currant juice: synergy with other clarifying agents and effects on the phenol content (2006), J. Agric. Food Chem., 54, 6554-6563.
Organisms: Aspergillus niger
Substrates and products: the immediate turbidity levels obtained after treatments of the black currant juice samples with the Denapsin 2P preparation are in the low end of the range
Names used: denapsin 2P

Niyonzima, F.N.; More, S.S. Purification and characterization of detergent-compatible protease from Aspergillus terreus gr (2015), 3 Biotech, 5, 61-70 .
Organisms: Aspergillus terreus, Aspergillus terreus gr.
Substrates and products: casein + H2O -> ? (highest activity) [Aspergillus terreus, Aspergillus terreus gr.]; Gelatin + H2O -> ? [Aspergillus terreus]
Metals and ions: Ca2+ (182.6% activity at 10 mM) [Aspergillus terreus]; Co2+ (121.1% activity at 10 mM) [Aspergillus terreus]; Mg2+ (152.2% activity at 10 mM) [Aspergillus terreus]; Na+ (102.88% activity at 10 mM) [Aspergillus terreus]
Activators (+): the enzyme activity remains unaltered in the presence of H2O2 and NaClO [Aspergillus terreus]; SDS [Aspergillus terreus]; Triton-X100 [Aspergillus terreus]; Tween-80 [Aspergillus terreus]
Inhibitors (-): DAN (91.7% residual activity at 5 mM) [Aspergillus terreus]; dithiothreitol (90.1% residual activity at 5 mM) [Aspergillus terreus]; EDTA (87.3% residual activity at 5 mM) [Aspergillus terreus]; Fe3+ (81.1% residual activity at 10 mM) [Aspergillus terreus]; Hg2+ (74.8% residual activity at 10 mM) [Aspergillus terreus]; IAA (94.8% residual activity at 5 mM) [Aspergillus terreus]; K+ (97.4% residual activity at 10 mM) [Aspergillus terreus]; Mn2+ (85.9% residual activity at 10 mM) [Aspergillus terreus]; not inhibited by Fe2+ and Cu2+ [Aspergillus terreus]; N-ethylmaleimide (88.8% residual activity at 5 mM) [Aspergillus terreus]; Na+ (92.54% residual activity at 10 mM) [Aspergillus terreus]; NaN3 (78% residual activity at 5 mM) [Aspergillus terreus]; NBS (49.7% residual activity at 5 mM) [Aspergillus terreus]; phenylmethylsulfonyl fluoride (16.3% residual activity at 5 mM) [Aspergillus terreus]; TLCK (93.3% residual activity at 5 mM) [Aspergillus terreus]; Urea (95.5% residual activity at 5 mM) [Aspergillus terreus]; Zn2+ (89.1% residual activity at 10 mM) [Aspergillus terreus]
Subunits: monomer (1 * 16000, SDS-PAGE) [Aspergillus terreus]
pH optimum: 11 [Aspergillus terreus]
pH range: 8-12 (the enzyme is active over a broad alkaline pH range of 8.0-12.0) [Aspergillus terreus]
Temperature optimum: 50 °C [Aspergillus terreus]
pH stability: 8-12 (the protease demonstrates excellent stability at pH range 8.0-12.0 for 30 min. The enzyme remains unaltered at pH 11.0 and 12.0 for 24 h at 28°C and a slight decrease in relative activity is seen at pH 10.0 after 24 h) [Aspergillus terreus]
Thermal stability: 50-80 °C (the enzyme is almost 100 % stable at 50°C for 24 h. Retention of full activity is seen for over 4, 2, 1 h and 30 min at 50, 60, 70 and 80°C, respectively. However, a loss in relative activity in the range of 1.3 % (50°C) to 19.6 % (at 80°C) is noted after 24 h) [Aspergillus terreus]
Stability: the protease is 100 % stable and compatible for 2 h at 60°C with all the detergents tested except for Super wheel, and a retention of 83.98, 85.50, 85.57, 87.14 and 89.16 % is recorded after 24 h for Super wheel, More choice, Ariel, Henko and Surf excel, respectively [Aspergillus terreus]
Storage: 4, 7 and 9% of the enzyme's initial activity are lost after 40 days at 4, 28 and -20°C, respectively [Aspergillus terreus]
Oxidation stability: the enzyme is 100 % stable in the presence of bleaching and oxidizing agents [Aspergillus terreus]
Purification: concanavalin A-agarose column chromatography [Aspergillus terreus]

Namvar, S.; Warn, P.; Farnell, E.; Bromley, M.; Fraczek, M.; Bowyer, P.; Herrick, S. Aspergillus fumigatus proteases, Asp f 5 and Asp f 13, are essential for airway inflammation and remodelling in a murine inhalation model (2015), Clin. Exp. Allergy, 45, 982-993 .
Organisms: Aspergillus fumigatus, Aspergillus fumigatus A1160
Protein: AFUA_2G12630 (O60022) [Aspergillus fumigatus, Aspergillus fumigatus A1160]
Substrates and products: resorufin-labelled casein + H2O -> ? [Aspergillus fumigatus, Aspergillus fumigatus A1160]
Function: physiological function (Aspergillus fumigatus-secreted allergen proteases, Asp f 5 and Asp f 13, are important for recruitment of inflammatory cells and remodelling of the airways in mice. The enzymes are important for initiation and progression of allergic asthma) [Aspergillus fumigatus]
Names used: Asp f 13 [Aspergillus fumigatus]; Asp f 15 [Aspergillus fumigatus]

Yu, X.; Ma, S.; Xu, Y.; Fu, C.; Jiang, C.; Zhou, C. Construction and application of a novel genetically engineered Aspergillus oryzae for expressing proteases (2017), Electron. J. Biotechnol., 29, 32-38 .
Organisms: Aspergillus niger
Protein: pepA (A2R3L3)
Cloning: expressed in Escherichia coli Aspergillus oryzae strain 3.951
Names used: Acid protease

Deng, J.; Huang, W.; Li, Z.; Lu, D.; Zhang, Y.; Luo, X. Biocontrol activity of recombinant aspartic protease from Trichoderma harzianum against pathogenic fungi (2018), Enzyme Microb. Technol., 112, 35-42 .
Organisms: Trichoderma harzianum, Trichoderma harzianum GIM 3.442
Protein: p6281 (Q334I5) [Trichoderma harzianum, Trichoderma harzianum GIM 3.442]
Substrates and products: casein + H2O -> ? [Trichoderma harzianum, Trichoderma harzianum GIM 3.442]
Metals and ions: Ca2+ (slight activation at 10 mM) [Trichoderma harzianum]; Cu2+ (151.2% activity at 10 mM) [Trichoderma harzianum]; Mg2+ (slight activation at 10 mM) [Trichoderma harzianum]; Mn2+ (140.1% activity at 10 mM) [Trichoderma harzianum]; Fe2+ and Zn2+ have negligible effect on the enzyme activity [Trichoderma harzianum]; Ni2+ (slight activation at 10 mM) [Trichoderma harzianum]
Inhibitors (-): EDTA has a negligible effect on the enzyme activity [Trichoderma harzianum]; pepstatin (complete inhibition at 10 mM) [Trichoderma harzianum]
Function: physiological function (the enzyme significantly inhibits spore germination and growth of plant and animal pathogenic fungi such as Botrytis cinerea, Mucor circinelloides, Aspergillus fumigatus, Aspergillus flavus, Rhizoctonia solani, and Candida albicans. The enzyme efficiently damages the cell wall of Botrytis cinerea. In addition, the protease significantly inhibits the development of grey mold that causes rotting of apple, orange, and cucumber) [Trichoderma harzianum]
Subunits: x * 38000, SDS-PAGE [Trichoderma harzianum]
pH optimum: 2.5 [Trichoderma harzianum]
pH range: 2-6 (about 5% activity at pH 2.0, 100% activity at pH 2.5, about 95% activity at pH 3.0, about 60% activity at pH 3.5, about 50% activity at pH 4.0, about 15% activity at pH 5.0, about 3% activity at pH 6.0) [Trichoderma harzianum]
Temperature optimum: 40 °C [Trichoderma harzianum]
Temperature range: 25-45 °C (more than 50% activity between 25 and 45°C) [Trichoderma harzianum]
pH stability: 2.5-6 (the enzyme is stable in the pH range of 2.5-6.0, maintaining more than 80% of its activity after 1 h of incubation. Enzymatic activity is lost after incubation at pH 10.0) [Trichoderma harzianum]
Thermal stability: 30-50 °C (the enzyme maintains 39.8% of its maximum activity after 5 min incubation at 50°C. The protease remains stable after 1 h of incubation at 30 and 35°C, retaining more than 70% activity) [Trichoderma harzianum]
Cloning: expressed in Pichia pastoris strain GS115 [Trichoderma harzianum]
Purification: HisTrap column chromatography and Superdex G-75 gel filtration [Trichoderma harzianum]
Names used: aspartic protease P6281 [Trichoderma harzianum]

Takenaka, S.; Umeda, M.; Senba, H.; Koyama, D.; Tanaka, K.; Yoshida, K.; Doi, M. Heterologous expression and characterisation of the Aspergillus aspartic protease involved in the hydrolysis and decolorisation of red-pigmented proteins (2017), J. Sci. Food Agric., 97, 95-101 .
Organisms: Aspergillus pseudoglaucus, Aspergillus pseudoglaucus MK82
Substrates and products: the enzyme efficiently decolorises red-pigmented proteins during dried bonito fermentation. The enzyme is also able to decolorise flaked, dried bonito and to bleach a blood-stained cloth [Aspergillus pseudoglaucus, Aspergillus pseudoglaucus MK82]; Myoglobin + H2O -> ? [Aspergillus pseudoglaucus, Aspergillus pseudoglaucus MK82]
Inhibitors (-): not inhibited by H2O2 [Aspergillus pseudoglaucus]; polyoxyethylene lauryl ether (88.7% residual activity after 3 h at 1% (v/v)) [Aspergillus pseudoglaucus]; sodium laurylbenzenesulfonic acid (5.5% residual activity after 3 h at 1% (v/v)) [Aspergillus pseudoglaucus]; sodium perborate (92.1% residual activity after 3 h at 1% (v/v)) [Aspergillus pseudoglaucus]
Subunits: x * 38000, mature enzyme, SDS-PAGE [Aspergillus pseudoglaucus]; x * 47000, proenzyme, SDS-PAGE [Aspergillus pseudoglaucus]
pH optimum: 2 [Aspergillus pseudoglaucus]
Temperature optimum: 60 °C [Aspergillus pseudoglaucus]
pH stability: 5-8 (the protease is relatively stable at pH 5.0, except in buffer containing sodium laurylbenzenesulfonic acid. However, at pH 8.0, whether in the absence or presence of reagents for 1 h, it loses almost all activity) [Aspergillus pseudoglaucus]
Thermal stability: 50 °C (the enzyme maintains 80% activity when incubated at 50°C and pH 3.0 for 20 min) [Aspergillus pseudoglaucus]
Stability: the enzyme is stable in 50 mM KCl-HCl buffer (pH 1.2 and 2.0), sodium potassium tartrate buffer (pH 3.0), 50 mM sodium acetate buffer (pH 4.0-5.0), and 50 mM sodium/potassium phosphate buffer (pH 6.0-7.0) [Aspergillus pseudoglaucus]
Cloning: expressed in Pichia pastoris strain GS115 [Aspergillus pseudoglaucus]
Purification: acetone precipitation [Aspergillus pseudoglaucus]
Names used: aspartic protease [Aspergillus pseudoglaucus]; PepA [Aspergillus pseudoglaucus]

Lim, C.; Lim, S.; Lee, B.; Cho, S. Ginsenoside Rg1 exhibits anti-asthmatic activity in an Aspergillus protease-induced asthma model in mice (2018), Nat. Prod. Commun., 13, 415-418 .
Organisms: Aspergillus sp.
Function: physiological function (the enzyme induces asthma in mice)
Names used: A. protease; Aspergillus protease

Yang, Y.; Iwamoto, A.; Kumrungsee, T.; Okazaki, Y.; Kuroda, M.; Yamaguchi, S.; Kato, N. Consumption of an acid protease derived from Aspergillus oryzae causes bifidogenic effect in rats (2017), Nutr. Res., 44, 60-66 .
Organisms: Aspergillus oryzae, Aspergillus oryzae ATCC 42149, Aspergillus oryzae RIB 40
Protein: pepA (Q06902) [Aspergillus oryzae, Aspergillus oryzae ATCC 42149, Aspergillus oryzae RIB 40]
Specific activity: 242 µmol/min/mg (purified enzyme, pH 3.0, temperature not specified in the publication) [Aspergillus oryzae]
Function: analysis of N-terminal amino acid sequence indicated that the purified enzyme is an acid protease [Aspergillus oryzae]; physiological function (the acid protease derived from Aspergillus oryzae causes bifidogenic effect in Sprague-Dawley rats. Bifidobacterium numbers are unaffected by supplementation with purified acid protease (AcP, 0.096 g/kg) at the level equivalent to the AcP amount found in the 1-g/kg Amano protease diet. Bifidobacterium numbers in the cecum and feces, and lactate levels in the cecum are significantly elevated when rats are fed a diet containing 0.384 g/kg AcP (4fold higher amount of AcP than that used in the 1-g/kg Amano protease diet)) [Aspergillus oryzae]
Source tissue: commercial preparation (the enzyme is isolated from an Amano protease preparation from Aspergillus oryzae, enzyme AcP is purified from Biozyme A) [Aspergillus oryzae]
Subunits: x * 44000, SDS-PAGE [Aspergillus oryzae]
pH optimum: 3 (assay at) [Aspergillus oryzae]
Purification: the enzyme is purified by 46fold from an Amano protease preparation from Aspergillus oryzae [Aspergillus oryzae]
Names used: Acid protease [Aspergillus oryzae]; ACP [Aspergillus oryzae]

Yoshiya, T.; Yamashita, N.; Tsuda, S.; Oohigashi, K.; Masuda, S.; Kubodera, T.; Akashi, T. HAP-01, the first chromogenic substrate for Aspergillus oryzae acid protease (2019), Org. Biomol. Chem., 17, 776-779 .
Organisms: Aspergillus oryzae
Substrates and products: HAP-01 + H2O -> ?; N2-acetyl-D-arginyl-L-lysyl-L-isoleucyl-N-[(2S)-1-[(2S)-2-[[(1R)-4-carbamimidamido-1-carboxybutyl]carbamoyl]pyrrolidin-1-yl]-4-[methyl[(4-nitrophenoxy)carbonyl]amino]-1-oxobutan-2-yl]-L-argininamide + H2O => N2-acetyl-D-arginyl-L-lysyl-L-isoleucyl-L-arginine + 1-[(2S)-2-amino-4-[methyl[(4-nitrophenoxy)carbonyl]amino]butanoyl]-L-prolyl-D-argininamide
Names used: Acid protease